Reaction: O2 + 2-Oxoglutarate + Desacetoxyvindoline <-> CO2 + Succinate + Deacetylvindoline (SABIO-RK)